MNXR151590: reaction in the MetaNetX namespace

Reaction: beta-D-fructose 6-phosphate (MNXM1107898) + 2 H(+) (MNXM1) = D-Allulose 6-phosphate (MNXM736394)
Mass and charge balanced.
Compounds:
- beta-D-fructose 6-phosphate (MNXM1107898; chebi:57634), C6H11O9P, charge -2, SMILES O=P([O-])([O-])OC[C@H]1O[C@](O)(CO)[C@@H](O)[C@@H]1O
- H(+) (MNXM1; mnx:PROTON), H, charge 1, SMILES [H+]
- D-Allulose 6-phosphate (MNXM736394; chebi:81499), C6H13O9P, charge 0, SMILES O=P(O)(O)OC[C@H]1OC(O)(CO)[C@H](O)[C@@H]1O
EC numbers: 5.1.3.-

The same reaction in each source database:
- KEGG R09031: D-Allulose 6-phosphate <=> D-Fructose 6-phosphate
